One subsystem of OptFlux repository model iCce806, a genome-scale metabolic model of an organism that the file does not name: 16 reactions and 19 genes.

1. Deoxyribokinase, EC 2.7.1.15
   ATP + Deoxyribose -> 2 Deoxy D ribose 5 phosphate + ADP + H+  (cytosol)
   Genes: cce_1861

2. deoxyribose phosphate aldolase, EC 4.1.2.4
   2 Deoxy D ribose 5 phosphate -> Acetaldehyde + Glyceraldehyde 3 phosphate  (cytosol)
   Genes: cce_3026

3. transaldolase, EC 2.2.1.2
   Glyceraldehyde 3 phosphate + Sedoheptulose 7 phosphate <-> D Erythrose 4 phosphate + D Fructose 6 phosphate  (cytosol)
   Genes: (cce_4208) or (cce_1376) or (cce_4687)

4. transketolase, EC 2.2.1.1
   D Erythrose 4 phosphate + D Xylulose 5 phosphate <-> D Fructose 6 phosphate + Glyceraldehyde 3 phosphate  (cytosol)
   Genes: (cce_2657) or (cce_4627)

5. transketolase, EC 2.2.1.1
   alpha D Ribose 5 phosphate + D Xylulose 5 phosphate <-> Glyceraldehyde 3 phosphate + Sedoheptulose 7 phosphate  (cytosol)
   Genes: (cce_4627) or (cce_2657)

6. 2 dehydro 3 deoxy phosphogluconate aldolase, EC 4.1.2.14
   2 Dehydro 3 deoxy D gluconate 6 phosphate -> Glyceraldehyde 3 phosphate + Pyruvate  (cytosol)
   Genes: cce_0591

7. glucose 6 phosphate dehydrogenase, EC 1.1.1.49
   D Glucose 6 phosphate + Nicotinamide adenine dinucleotide phosphate <-> 6 phospho D glucono 1 5 lactone + H+ + Nicotinamide adenine dinucleotide phosphate reduced  (cytosol)
   Genes: cce_2536

8. 6_phosphogluconolactonase, EC 3.1.1.31
   6 phospho D glucono 1 5 lactone + H2O -> 6 Phospho D gluconate + H+  (cytosol)
   Genes: cce_4743

9. phosphogluconate_dehydrogenase, EC 1.1.1.44
   6 Phospho D gluconate + Nicotinamide adenine dinucleotide phosphate <-> CO2 + Nicotinamide adenine dinucleotide phosphate reduced + D Ribulose 5 phosphate  (cytosol)
   Genes: cce_3746

10. ribulose 5 phosphate 3 epimerase, EC 5.1.3.1
   D Ribulose 5 phosphate <-> D Xylulose 5 phosphate  (cytosol)
   Genes: cce_0798

11. Xylulose 5 phosphate phosphoketolase, EC 4.1.2.9
   Phosphate + D Xylulose 5 phosphate -> Acetyl phosphate + Glyceraldehyde 3 phosphate + H2O  (cytosol)
   Genes: (cce_2225) or (cce_3607) or (cce_5184)

12. ribose 5 phosphate isomerase, EC 5.3.1.6
   alpha D Ribose 5 phosphate <-> D Ribulose 5 phosphate  (cytosol)
   Genes: cce_0103

13. gluconokinase, EC 2.7.1.12
   ATP + D Gluconate -> 6 Phospho D gluconate + ADP + H+  (cytosol)
   Genes: cce_1985

14. phosphopentomutase, EC 5.4.2.7
   alpha D Ribose 1 phosphate <-> alpha D Ribose 5 phosphate  (cytosol)
   Genes: cce_0606

15. phosphoribosylpyrophosphate_synthetase, EC 2.7.6.1
   ATP + alpha D Ribose 5 phosphate <-> AMP + H+ + 5 Phospho alpha D ribose 1 diphosphate  (cytosol)
   Genes: cce_0921

16. ribokinase, EC 2.7.1.15
   ATP + D Ribose -> ADP + H+ + alpha D Ribose 5 phosphate  (cytosol)
   Genes: cce_1861

Genes: cce_1861, cce_3026, cce_0591, cce_2536, cce_1985, cce_3746, cce_4743, cce_0606, cce_0921, cce_0798, cce_0103, cce_4208, cce_1376, cce_4687, cce_4627, cce_2657, cce_2225, cce_3607, cce_5184

Subsystem: Pentose Phosphate Pathway